Glutathione synthesis in the red blood cell
L-glutamine for sickle cell disease: Knight or pawn?. Alina Sadaf, et al. Exp Biol Med (Maywood). 2020 Jan;245(2):146-154. PMC7016414, F1

Glutathione synthesis in the red blood cell. De novo synthesis of reduced glutathione (GSH) is represented in top half of figure and regeneration of reduced glutathione from oxidized glutathione (GSSG) in bottom half of figure. Glutamine, α-ketoglutarate, and alanine, with smaller contribution from aspartate, are the main precursors for the intracellular synthesis of glutamate. Glutamine is also used in the synthesis of NAD+. Cysteine, glycine, and glutamate are required for the de novo synthesis of reduced glutathione and this reaction is catalyzed by glutamate cysteine ligase (GCL), which is the rate-limiting enzyme in this pathway. GSH reduces hydrogen peroxide by the action of glutathione peroxidases, and in turn is oxidized to GSSG. Glutathione reductase catalyzes the reverse reaction with the use of NADPH. Reduced NADPH is regenerated from NADP+ by the enzyme glucose-6-phosphate dehydrogenase (G6PD). Abbreviations: ALT: alanine aminotransferase; AST: aspartate aminotransferase; NADS: nicotine adenine diamide synthetase; GCL: glutamate cysteine ligase; GSH: reduced glutathione; GSSG: oxidized glutathione; GPO: glutathione peroxidase; GR: glutathione reductase; G6PD: glucose-6-phosphate dehydrogenase. (A color version of this figure is available in the online journal.)
